Organism: Homo sapiens
Source: PhosphoSitePlus regulatory sites

Modified sites with a known effect (1):
- Y185 phosphorylation: TNFMMTPyVVTRYYR | domain Pkinase | process: cell cycle regulation; carcinogenesis, inhibited; apoptosis, induced; signaling pathway regulation | PMID 28068431; 35154579

Protein: MAPK9 (mitogen-activated protein kinase 9)
Protein type: EC 2.7.11.24; KINASE; Kinase, protein; Protein kinase, CMGC; Protein kinase, Ser/Thr (non-receptor)
UniProt: P45984
